glycolyl-CoA (cpd45896) in ModelSEED biochemistry

formula C23H34N7O18P3S, charge -4, mass 821.539; SMILES CC(C)(COP(=O)([O-])OP(=O)([O-])OC[C@H]1O[C@@H](n2cnc3c(N)ncnc32)[C@H](O)[C@@H]1OP(=O)([O-])[O-])[C@@H](O)C(=O)NCCC(=O)NCCSC(=O)CO; InChIKey KLHKNYVUTZICKN-GRFIIANRSA-J

Synonyms: glycolyl-coenzyme A; hydroxyacetyl-CoA

MetaCyc CPD-22847

Formed in:
- NAD + CoA + Hydroxypyruvate <=> NADH + CO2 + glycolyl-CoA (rxn59081)
Consumed in:
- H2O + Oxaloacetate + glycolyl-CoA <=> CoA + H+ + 1,2-dihydroxypropane-1,2,3-tricarboxylate (rxn57321)
- Acetyl-CoA + glycolyl-CoA <=> CoA + 4-hydroxy-3-oxobutanoyl-CoA (rxn59502)
- Carnitine + glycolyl-CoA <=> CoA + O-glycolyl-L-carnitine (rxn60266)